Type: synthetic organic

Targets:
- B2 receptor [Bdkrb2] (antagonist; pKi 7.8; rat; PMID 10596852)
- B2 receptor [BDKRB2] (antagonist, selective; pKi 8.2; human; PMID 10596852)

Ligand: anatibant